Relations of Homo sapiens PDIA2 in PathBank, through Pathway Commons
The pairs below are inferred automatically from reactions and complexes. Any citations are for those, not for the pair itself.

PDIA2 catalyses a step that follows the step catalysed by CHDH; CYP2D6.
PDIA2 catalyses a step that precedes the step catalysed by CHDH.